Reaction: Trans cis dodedeca 2 5 dienoyl CoA + H2O = (R)-Hydroxydodecanoyl-5-en-CoA
Not balanced or not checked.
Compounds:
- Trans cis dodedeca 2 5 dienoyl CoA (MNXM1092825; biggM:dde2coa)
- H2O (WATER; mnx:WATER), H2O, charge 0, SMILES [H]O[H]
- (R)-Hydroxydodecanoyl-5-en-CoA (MNXM6020; biggM:R_3hcddec5ecoa)

The same reaction in each source database:
- BiGG: H2O H2O + Trans cis dodedeca 2 5 dienoyl CoA = (R)-Hydroxydodecanoyl-5-en-CoA

Names: 3 hydroxyacyl Coa dehydratase 3R 3 hydroxy 5Z dodedecenyl CoA

Source identifiers: BiGG RECOAH22
MetaNetX MNXR162530
